Data on one enzyme class from the literature (BRENDA)
Reaction: a (3R,4R)-3-[(1S)-1-hydroxyalkyl]-4-(hydroxymethyl)oxolan-2-one + NADP+ = a (3R,4R)-3-alkanoyl-4-(hydroxymethyl)oxolan-2-one + NADPH + H+
Natural substrates and products in Streptomyces virginiae: 6-dehydro-Virginiae butanolide-A + NADPH + H+ -> (2R,3R,6S)-Virginiae butanolide-A + NADP+ [Lee 2008, Shikura 2002]
Substrates and products in Streptomyces virginiae: 3-heptanoyl-4-(hydroxymethyl)oxolan-2-one + NADPH + H+ -> ? (88.9% activity compared to 6-dehydro-Virginiae butanolide-A) [Shikura 2002]; 3-hexanoyl-4-(hydroxymethyl)oxolan-2-one + NADPH + H+ -> ? (102% activity compared to 6-dehydro-Virginiae butanolide-A) [Shikura 2002]; 4-(hydroxymethyl)-3-(6-methylheptanoyl)oxolan-2-one + NADPH + H+ -> ? (83.3% activity compared to 6-dehydro-Virginiae butanolide-A) [Shikura 2002]; 4-(hydroxymethyl)-3-nonanoyloxolan-2-one + NADPH + H+ -> ? (75.3% activity compared to 6-dehydro-Virginiae butanolide-A) [Shikura 2002]; 4-(hydroxymethyl)-3-octanoyloxolan-2-one + NADPH + H+ -> ? (82.8% activity compared to 6-dehydro-Virginiae butanolide-A) [Shikura 2002]; 4-(hydroxymethyl)-3-pentanoyloxolan-2-one + NADPH + H+ -> ? (65.7% activity compared to 6-dehydro-Virginiae butanolide-A) [Shikura 2002]; 6-dehydro-Virginiae butanolide-A + NADPH + H+ -> (2R,3R,6S)-Virginiae butanolide-A + NADP+ (100% activity) [Shikura 2002]
Cofactors in Streptomyces virginiae: NADPH [Lee 2008, Shikura 2002]
KM in Streptomyces virginiae: 0.0111 mM for 6-dehydro-Virginiae butanolide-A (at pH 7.5 and 25°C) [Shikura 2002]
Subunits in Streptomyces virginiae: homodimer (2 * 27000, SDS-PAGE) [Shikura 2002]; homodimer (2 * 27095, calculated from amino acid sequence) [Shikura 2002]
Molecular weight in Streptomyces virginiae: 54000 Da (gel filtration) [Shikura 2002]
pH optimum in Streptomyces virginiae: 7.5 [Shikura 2002]
Temperature optimum in Streptomyces virginiae: 25 °C [Shikura 2002]
Thermal stability in Streptomyces virginiae: 35-50 °C (there is 80% loss and complete loss of activity after 30 min of incubation at 35°C and at 40 to 50°C, respectively) [Shikura 2002]
Cloning in Streptomyces virginiae: expressed in Escherichia coli BL21(DE3) cells [Shikura 2002]
Natural substrates and products in Streptomyces virginiae MAFF 10-06014: 6-dehydro-Virginiae butanolide-A + NADPH + H+ -> (2R,3R,6S)-Virginiae butanolide-A + NADP+ [Shikura 2002]
Substrates and products in Streptomyces virginiae MAFF 10-06014: 3-heptanoyl-4-(hydroxymethyl)oxolan-2-one + NADPH + H+ -> ? (88.9% activity compared to 6-dehydro-Virginiae butanolide-A) [Shikura 2002]; 3-hexanoyl-4-(hydroxymethyl)oxolan-2-one + NADPH + H+ -> ? (102% activity compared to 6-dehydro-Virginiae butanolide-A) [Shikura 2002]; 4-(hydroxymethyl)-3-(6-methylheptanoyl)oxolan-2-one + NADPH + H+ -> ? (83.3% activity compared to 6-dehydro-Virginiae butanolide-A) [Shikura 2002]; 6-dehydro-Virginiae butanolide-A + NADPH + H+ -> (2R,3R,6S)-Virginiae butanolide-A + NADP+ (100% activity) [Shikura 2002]

Enzyme: EC 1.1.1.413: A-factor type gamma-butyrolactone 1'-reductase (1S-forming).
Class: Oxidoreductases > Acting on the CH-OH group of donors > With NAD+ or NADP+ as acceptor
Synonyms: BARS1, Virginiae butanolide-specific dehydrogenase
MetaCyc pathways: virginiae butanolide type gamma-butyrolactones biosynthesis
Protein in Streptomyces virginiae: studied in [Lee 2008, Shikura 2002]
Names used in Streptomyces virginiae: BARS1 [Lee 2008, Shikura 2002]; Virginiae butanolide-specific dehydrogenase [Lee 2008]
Protein in Streptomyces virginiae MAFF 10-06014: studied in [Shikura 2002]

References:
[Lee 2008] Lee, Y.J.; Kitani, S.; Kinoshita, H.; Nihira, T. Identification by gene deletion analysis of barS2, a gene involved in the biosynthesis of gamma-butyrolactone autoregulator in Streptomyces virginiae (2008), Arch. Microbiol., 189, 367-374 .
[Shikura 2002] Shikura, N.; Yamamura, J.; Nihira, T. barS1, a gene for biosynthesis of a gamma-butyrolactone autoregulator, a microbial signaling molecule eliciting antibiotic production in Streptomyces species (2002), J. Bacteriol., 184, 5151-5157 .